MNXR152770: Ethyl acetate-hydrolyzing esterase

Reaction: ethanol (MNXM1108092) + acetate (MNXM26) = Acetic ester (MNXM729090) + H2O (WATER)
Not balanced or not checked.
Compounds:
- ethanol (MNXM1108092; chebi:16236), C2H6O, charge 0, SMILES CCO
- acetate (MNXM26; chebi:30089), C2H3O2, charge -1, SMILES CC(=O)[O-]
- Acetic ester (MNXM729090; seedM:cpd11966), C2H3O2*, charge 0, SMILES [*]OC(C)=O
- H2O (WATER; mnx:WATER), H2O, charge 0, SMILES [H]O[H]

The same reaction in each source database:
- ModelSEED rxn13217 (Ethyl acetate-hydrolyzing esterase; ACHLE3): H2O + Acetic ester = Acetate + H+ + Ethanol
